10,12-octadecadienoic acid
Oryctolagus cuniculus, Comparative Toxicogenomics Database, MeSH C094849

Interactions in context:
- [9,11-linoleic acid co-treated with 10,12-octadecadienoic acid] results in increased expression of CASP3 mRNA (PMID 31923252)
- [9,11-linoleic acid co-treated with 10,12-octadecadienoic acid] results in decreased expression of PPARG mRNA (PMID 31923252)
- [9,11-linoleic acid co-treated with 10,12-octadecadienoic acid] results in increased expression of SCD5 mRNA (PMID 31923252)

Effects on cell and tissue processes:
- [9,11-linoleic acid co-treated with 10,12-octadecadienoic acid] results in decreased flagellated sperm motility, in Semen (PMID 31923252)
- [9,11-linoleic acid co-treated with 10,12-octadecadienoic acid] results in decreased male gonad development, in Testis, Epithelium (PMID 31923252)
- [9,11-linoleic acid co-treated with 10,12-octadecadienoic acid] affects regulation of unsaturated fatty acid biosynthetic process, in Epididymis, Adipose Tissue (PMID 31923252)
